RHEA:21248: RNA-directed RNA polymerase (part 11 of 13)

Enzyme classification: EC 2.7.7.48, RNA-directed RNA polymerase; EC 2.7.7.6, DNA-directed RNA polymerase
Equation: RNA(n) + a ribonucleoside 5'-triphosphate = RNA(n+1) + diphosphate
Participants:
- RNA(n): POLYMER:14527; formula H2O(C5H7O6PR)n, charge (0)(-1)n; polymer of CHEBI:140395
- a ribonucleoside 5'-triphosphate [nucleoside 5'-triphoshate(4−)]: CHEBI:61557; formula C5H8O13P3R, charge -4; SMILES *[C@@H]1O[C@H](COP(=O)([O-])OP(=O)([O-])OP(=O)([O-])[O-])[C@@H](O)[C@H]1O
- RNA(n+1): POLYMER:17342; formula H2O(C5H7O6PR)n+1, charge (0)(-1)n+1; polymer of CHEBI:140395
- diphosphate [diphosphate(3−)]: CHEBI:33019; formula HO7P2, charge -3; SMILES O=P([O-])([O-])OP(=O)([O-])O
Status: approved, chemically balanced.
Gene Ontology function: GO:0034062 5'-3' RNA polymerase activity
Cross-references: EcoCyc DNA-DIRECTED-RNA-POLYMERASE-RXN; MetaCyc DNA-DIRECTED-RNA-POLYMERASE-RXN; MetaCyc RNA-DIRECTED-RNA-POLYMERASE-RXN; KEGG R00444

- Saccharolobus islandicus (strain M.16.4 / Kamchatka #3) (Sulfolobus islandicus): rpo6, DNA-directed RNA polymerase subunit Rpo6 (C4KH38; by sequence model); rpo12, DNA-directed RNA polymerase subunit Rpo12 (C4KI98; by sequence model); rpo11, DNA-directed RNA polymerase subunit Rpo11 (C4KIP6; by sequence model); rpo5, DNA-directed RNA polymerase subunit Rpo5 (C4KIV6; by sequence model); rpo1C, DNA-directed RNA polymerase subunit Rpo1C (C4KIV9; by sequence model); rpo3, DNA-directed RNA polymerase subunit Rpo3 (C4KJ93; by sequence model); rpo10, DNA-directed RNA polymerase subunit Rpo10 (C4KJ97; by sequence model)
- Saccharolobus islandicus (strain Y.G.57.14 / Yellowstone #1) (Sulfolobus islandicus): rpo12, DNA-directed RNA polymerase subunit Rpo12 (C3N740; by sequence model); rpo11, DNA-directed RNA polymerase subunit Rpo11 (C3N7I8; by sequence model); rpo5, DNA-directed RNA polymerase subunit Rpo5 (C3N7P8; by sequence model); rpo1C, DNA-directed RNA polymerase subunit Rpo1C (C3N7Q1; by sequence model); rpo3, DNA-directed RNA polymerase subunit Rpo3 (C3N8R8; by sequence model); rpo10, DNA-directed RNA polymerase subunit Rpo10 (C3N8S2; by sequence model)
- Saccharolobus islandicus (strain Y.N.15.51 / Yellowstone #2) (Sulfolobus islandicus): rpo1C, DNA-directed RNA polymerase subunit Rpo1C (C3NFS2; by sequence model); rpo5, DNA-directed RNA polymerase subunit Rpo5 (C3NFS5; by sequence model); rpo11, DNA-directed RNA polymerase subunit Rpo11 (C3NFY8; by sequence model); rpo12, DNA-directed RNA polymerase subunit Rpo12 (C3NGJ6; by sequence model); rpo10, DNA-directed RNA polymerase subunit Rpo10 (C3NMP6; by sequence model); rpo3, DNA-directed RNA polymerase subunit Rpo3 (C3NMQ0; by sequence model)
- Saccharolobus shibatae (strain ATCC 51178 / DSM 5389 / JCM 8931 / NBRC 15437 / B12) (Sulfolobus shibatae): rpo1N, DNA-directed RNA polymerase subunit Rpo1N (B8YB53; curator inference; PMID:19419240, PMID:21265742, PMID:22848102); rpo1C, DNA-directed RNA polymerase subunit Rpo1C (B8YB54; by sequence model); rpo2, DNA-directed RNA polymerase subunit Rpo2 (B8YB55; curator inference; PMID:19419240, PMID:21265742, PMID:22848102); rpo3, DNA-directed RNA polymerase subunit Rpo3 (B8YB56; by sequence model); rpo7, DNA-directed RNA polymerase subunit Rpo7 (B8YB57; by sequence model); rpo4, DNA-directed RNA polymerase subunit Rpo4 (B8YB58; by sequence model); rpo8, DNA-directed RNA polymerase subunit Rpo8 (B8YB59; by sequence model); rpo5, DNA-directed RNA polymerase subunit Rpo5 (B8YB60; by sequence model); rpo6, DNA-directed RNA polymerase subunit Rpo6 (B8YB61; by sequence model); rpo11, DNA-directed RNA polymerase subunit Rpo11 (B8YB62; by sequence model); rpo10, DNA-directed RNA polymerase subunit Rpo10 (B8YB63; by sequence model); rpo12, DNA-directed RNA polymerase subunit Rpo12 (B8YB64; by sequence model); rpo13, DNA-directed RNA polymerase subunit Rpo13 (B8YB65; by similarity)
- Saccharolobus solfataricus (strain ATCC 35092 / DSM 1617 / JCM 11322 / P2) (Sulfolobus solfataricus): rpo1C, DNA-directed RNA polymerase subunit Rpo1C (P58192; by sequence model); rpo3, DNA-directed RNA polymerase subunit Rpo3 (P95989; by sequence model); rpo4, DNA-directed RNA polymerase subunit Rpo4 (Q7LXK4; by sequence model); rpo6, DNA-directed RNA polymerase subunit Rpo6 (Q97ZJ9; by sequence model); rpo12, DNA-directed RNA polymerase subunit Rpo12 (Q97ZX7; by sequence model); rpo7, DNA-directed RNA polymerase subunit Rpo7 (Q980A3; by sequence model); rpo13, DNA-directed RNA polymerase subunit Rpo13 (Q980B8; by similarity); rpo11, DNA-directed RNA polymerase subunit Rpo11 (Q980K0; by sequence model); rpo8, DNA-directed RNA polymerase subunit Rpo8 (Q980L5; by sequence model); rpo5, DNA-directed RNA polymerase subunit Rpo5 (Q980Q9; by sequence model); rpo2, DNA-directed RNA polymerase subunit Rpo2 (Q980R1; curator inference; PMID:18235446); rpo1N, DNA-directed RNA polymerase subunit Rpo1N (Q980R2; by sequence model); rpo10, DNA-directed RNA polymerase subunit Rpo10 (Q980Z8; by sequence model)
- Saccharomyces 20S RNA narnavirus (ScNV-20S): RNA-directed RNA polymerase (P25328)
- Saccharomyces 23S RNA narnavirus (ScNV-23S): RNA-directed RNA polymerase (Q07048)
- Saccharomyces cerevisiae virus L-A (ScV-L-A) (ScVL1): gag-pol, Probable RNA-directed RNA polymerase (Q87022)
- Saccharomyces cerevisiae virus L-BC (ScV-L-BC) (ScVLa): gag-pol, Probable RNA-directed RNA polymerase (P23172)
- Saccharophagus degradans (strain 2-40 / ATCC 43961 / DSM 17024): rpoZ, DNA-directed RNA polymerase subunit omega (Q21EC8; by sequence model); rpoA, DNA-directed RNA polymerase subunit alpha (Q21M33; by sequence model); rpoC, DNA-directed RNA polymerase subunit beta' (Q21M92; by sequence model); rpoB, DNA-directed RNA polymerase subunit beta (Q21M93; by sequence model)
- Saccharopolyspora erythraea (strain ATCC 11635 / DSM 40517 / JCM 4748 / NBRC 13426 / NCIMB 8594 / NRRL 2338): rpoZ, DNA-directed RNA polymerase subunit omega (A4FBI2; by sequence model); rpoA, DNA-directed RNA polymerase subunit alpha (A4FPJ2; by sequence model); rpoC, DNA-directed RNA polymerase subunit beta' (A4FPP2; by sequence model); rpoB, DNA-directed RNA polymerase subunit beta (A4FPP3; by sequence model)
- Saccharum hybrid (Sugarcane): rpoA, DNA-directed RNA polymerase subunit alpha (Q6L370; by sequence model); rpoC2, DNA-directed RNA polymerase subunit beta'' (Q6L3A5; by sequence model); rpoC1, DNA-directed RNA polymerase subunit beta' (Q6L3A6; by sequence model); rpoB, DNA-directed RNA polymerase subunit beta (Q6L3A7; by sequence model)
- Saccharum officinarum (Sugarcane): rpoA, DNA-directed RNA polymerase subunit alpha (Q6ENT2; by sequence model); rpoC2, DNA-directed RNA polymerase subunit beta'' (Q6ENX1; by sequence model); rpoC1, DNA-directed RNA polymerase subunit beta' (Q6ENX2; by sequence model); rpoB, DNA-directed RNA polymerase subunit beta (Q6ENX3; by sequence model)
- Saffold virus (SafV) (Human TMEV-like virus-Saffold): Genome polyprotein (C0MHL9; by sequence model)
- Sagiyama virus (SAGV): Polyprotein P1234 (Q9JGL0; by sequence model)
- Salinibacter ruber (strain DSM 13855 / M31): rpoB, DNA-directed RNA polymerase subunit beta (Q2S1Q5; by sequence model); rpoC, DNA-directed RNA polymerase subunit beta' (Q2S1Q6; by sequence model); rpoA, DNA-directed RNA polymerase subunit alpha (Q2S3N9; by sequence model)
- Salinispora arenicola (strain CNS-205): rpoZ, DNA-directed RNA polymerase subunit omega (A8LY23; by sequence model); rpoC, DNA-directed RNA polymerase subunit beta' (A8M538; by sequence model)
- Salinispora tropica (strain ATCC BAA-916 / DSM 44818 / JCM 13857 / NBRC 105044 / CNB-440): rpoZ, DNA-directed RNA polymerase subunit omega (A4X624; by sequence model); rpoC, DNA-directed RNA polymerase subunit beta' (A4XBQ5; by sequence model)
- Salivirus A (isolate Human/Nigeria/NG-J1/2007) (SV-A): Genome polyprotein (C5MSH2; by sequence model)
- Salmonella agona (strain SL483): rpoZ, DNA-directed RNA polymerase subunit omega (B5EY10; by sequence model); rpoB, DNA-directed RNA polymerase subunit beta (B5F0W7; by sequence model)
- Salmonella arizonae (strain ATCC BAA-731 / CDC346-86 / RSK2980): rpoC, DNA-directed RNA polymerase subunit beta' (A9MHE9; by sequence model); rpoB, DNA-directed RNA polymerase subunit beta (A9MHF1; by sequence model); rpoZ, DNA-directed RNA polymerase subunit omega (A9MKM3; by sequence model)
- Salmonella choleraesuis (strain SC-B67): rpoC, DNA-directed RNA polymerase subunit beta' (Q57H68; by sequence model); rpoB, DNA-directed RNA polymerase subunit beta (Q57H69; by sequence model); rpoZ, DNA-directed RNA polymerase subunit omega (Q57I91; by sequence model); rpoA, DNA-directed RNA polymerase subunit alpha (Q57J56; by sequence model)
- Salmonella dublin (strain CT_02021853): rpoZ, DNA-directed RNA polymerase subunit omega (B5FM73; by sequence model); rpoB, DNA-directed RNA polymerase subunit beta (B5FQJ9; by sequence model)
- Salmonella enteritidis PT4 (strain P125109): rpoZ, DNA-directed RNA polymerase subunit omega (B5QTY1; by sequence model); rpoB, DNA-directed RNA polymerase subunit beta (B5QYD8; by sequence model)
- Salmonella gallinarum (strain 287/91 / NCTC 13346): rpoB, DNA-directed RNA polymerase subunit beta (B5RFK1; by sequence model); rpoZ, DNA-directed RNA polymerase subunit omega (B5RG73; by sequence model)
- Salmonella heidelberg (strain SL476): rpoZ, DNA-directed RNA polymerase subunit omega (B4T9Z3; by sequence model); rpoB, DNA-directed RNA polymerase subunit beta (B4TCS4; by sequence model)
- Salmonella newport (strain SL254): rpoZ, DNA-directed RNA polymerase subunit omega (B4SXF1; by sequence model); rpoB, DNA-directed RNA polymerase subunit beta (B4T0Y9; by sequence model)
- Salmonella paratyphi A (strain AKU_12601): rpoZ, DNA-directed RNA polymerase subunit omega (B5BI24; by sequence model); rpoB, DNA-directed RNA polymerase subunit beta (B5BJQ3; by sequence model)
- Salmonella paratyphi A (strain ATCC 9150 / SARB42): rpoZ, DNA-directed RNA polymerase subunit omega (Q5PC39; by sequence model); rpoA, DNA-directed RNA polymerase subunit alpha (Q5PK10; by sequence model); rpoC, DNA-directed RNA polymerase subunit beta' (Q5PK92; by sequence model); rpoB, DNA-directed RNA polymerase subunit beta (Q5PK93; by sequence model)
- Salmonella paratyphi B (strain ATCC BAA-1250 / SPB7): rpoZ, DNA-directed RNA polymerase subunit omega (A9MVP7; by sequence model); rpoB, DNA-directed RNA polymerase subunit beta (A9N0J4; by sequence model); rpoC, DNA-directed RNA polymerase subunit beta' (A9N0J5; by sequence model)
- Salmonella paratyphi C (strain RKS4594): rpoZ, DNA-directed RNA polymerase subunit omega (C0Q1Y1; by sequence model); rpoB, DNA-directed RNA polymerase subunit beta (C0Q2R7; by sequence model)
- Salmonella schwarzengrund (strain CVM19633): rpoB, DNA-directed RNA polymerase subunit beta (B4TQJ5; by sequence model); rpoZ, DNA-directed RNA polymerase subunit omega (B4U000; by sequence model)
- Salmonella typhi: rpoC, DNA-directed RNA polymerase subunit beta' (P0A2R5; by sequence model); rpoA, DNA-directed RNA polymerase subunit alpha (P0A7Z8); rpoZ, DNA-directed RNA polymerase subunit omega (P0A804); rpoB, DNA-directed RNA polymerase subunit beta (Q8Z320; by sequence model)
- Salmonella typhimurium (strain LT2 / SGSC1412 / ATCC 700720): rpoB, DNA-directed RNA polymerase subunit beta (P06173; by sequence model); rpoC, DNA-directed RNA polymerase subunit beta' (P0A2R4; by sequence model); rpoA, DNA-directed RNA polymerase subunit alpha (P0A7Z7); rpoZ, DNA-directed RNA polymerase subunit omega (P0A803)
- San Miguel sea lion virus serotype 1 (SMSV-1) (SMSV serotype 1): ORF1, Genome polyprotein (P36286; by sequence model)
- San Miguel sea lion virus serotype 4 (SMSV-4) (SMSV serotype 4): ORF1, Genome polyprotein (P36287; by sequence model)
- Saponaria officinalis (Common soapwort) (Lychnis saponaria): rpoB, DNA-directed RNA polymerase subunit beta (P08036)
- Sapporo virus (isolate GI/Human/Germany/pJG-Sap01) (Hu/Dresden/pJG-Sap01/DE): Genome polyprotein (Q672I1; by sequence model)
- Sapporo virus (isolate GII/Human/Thailand/Mc10/2000) (Hu/SaV/Mc10/2000/Thailand): ORF1, Genome polyprotein (Q6XDK8; by sequence model)
- Sapporo virus (strain Human/United Kingdom/Manchester/1993) (Hu/SV/Man/1993/UK): ORF1, Genome polyprotein (Q69014; by sequence model)
- Satsuma dwarf virus (isolate Satsuma mandarin/Japan/S-58/1977) (SDV): RNA1 polyprotein (Q9WAL8; by sequence model)
- Schizosaccharomyces pombe (strain 972 / ATCC 24843) (Fission yeast): rpo41, DNA-directed RNA polymerase, mitochondrial (O13993; by sequence model); rdp1, RNA-dependent RNA polymerase 1 (O14227); rpc1, DNA-directed RNA polymerase III subunit rpc1 (O94666); rpa1, DNA-directed RNA polymerase I subunit rpa1 (P15398); rpb1, DNA-directed RNA polymerase II subunit rpb1 (P36594); rpb2, DNA-directed RNA polymerase II subunit RPB2 (Q02061); rpc2, DNA-directed RNA polymerase III subunit RPC2 (Q10233); rpa2, Probable DNA-directed RNA polymerase I subunit RPA2 (Q9P7X8; physiological direction left-to-right; by similarity)
- Sclerotinia sclerotiorum debilitation-associated virus (isolate Sclerotinia/China/Xie/-) (SsDRV): RNA replication protein (Q6YI57)
- Secale cereale (Rye): rpoA, DNA-directed RNA polymerase subunit alpha (Q6YLW2; by sequence model)
- Secale strictum (Mountain rye) (Triticum strictum): rpoA, DNA-directed RNA polymerase subunit alpha (P93964; by sequence model)
- Semliki forest virus (SFV): Polyprotein P1234 (P08411; by sequence model)
- Sendai virus (strain Enders) (SeV): L, RNA-directed RNA polymerase L (P06829; by sequence model)
- Sendai virus (strain Fushimi) (SeV): L, RNA-directed RNA polymerase L (Q06996; by sequence model)
- Sendai virus (strain Hamamatsu) (SeV): L, RNA-directed RNA polymerase L (Q9DUD8; by sequence model)
- Sendai virus (strain Ohita) (SeV): L, RNA-directed RNA polymerase L (O55528; by sequence model)
- Sendai virus (strain Z) (SeV) (Sendai virus (strain HVJ)): L, RNA-directed RNA polymerase L (P06447; by sequence model)
- Seneca Valley virus (isolate -/United States/SSV-001/2002) (SVV): Genome polyprotein (Q155Z9; by sequence model)
- Seoul virus (strain 80-39): L, RNA-directed RNA polymerase L (P27314; by sequence model)
- Serratia proteamaculans (strain 568): rpoB, DNA-directed RNA polymerase subunit beta (A8G8E7; by sequence model); rpoC, DNA-directed RNA polymerase subunit beta' (A8G8E8; by sequence model); rpoA, DNA-directed RNA polymerase subunit alpha (A8GKH3; by sequence model); rpoZ, DNA-directed RNA polymerase subunit omega (A8GLH0; by sequence model)
- Shallot virus X (ShVX): ORF1, RNA replication protein (Q04575; by sequence model)
- Sheeppox virus (strain KS-1) (SPPV) (Capripoxvirus (strain KS-1)): RPO132, DNA-directed RNA polymerase 132 kDa polypeptide (P16716); RPO35, DNA-directed RNA polymerase 35 kDa subunit (P19749)
- Shewanella amazonensis (strain ATCC BAA-1098 / SB2B): rpoB, DNA-directed RNA polymerase subunit beta (A1S211; by sequence model); rpoC, DNA-directed RNA polymerase subunit beta' (A1S212; by sequence model); rpoA, DNA-directed RNA polymerase subunit alpha (A1S243; by sequence model); rpoZ, DNA-directed RNA polymerase subunit omega (A1S270; by sequence model)
- Shewanella baltica (strain OS155 / ATCC BAA-1091): rpoZ, DNA-directed RNA polymerase subunit omega (A3CZH4; by sequence model); rpoA, DNA-directed RNA polymerase subunit alpha (A3DA47; by sequence model); rpoB, DNA-directed RNA polymerase subunit beta (A3DB95; by sequence model)
- Shewanella baltica (strain OS185): rpoB, DNA-directed RNA polymerase subunit beta (A6WHS1; by sequence model); rpoC, DNA-directed RNA polymerase subunit beta' (A6WHS2; by sequence model); rpoA, DNA-directed RNA polymerase subunit alpha (A6WHV3; by sequence model); rpoZ, DNA-directed RNA polymerase subunit omega (A6WI83; by sequence model)
- Shewanella baltica (strain OS195): rpoC, DNA-directed RNA polymerase subunit beta' (A9KW96; by sequence model); rpoZ, DNA-directed RNA polymerase subunit omega (A9KXX5; by sequence model)
- Shewanella baltica (strain OS223): rpoZ, DNA-directed RNA polymerase subunit omega (B8E4F6; by sequence model); rpoC, DNA-directed RNA polymerase subunit beta' (B8EBL1; by sequence model); rpoB, DNA-directed RNA polymerase subunit beta (B8EBL2; by sequence model)
- Shewanella denitrificans (strain OS217 / ATCC BAA-1090 / DSM 15013): rpoZ, DNA-directed RNA polymerase subunit omega (Q12IL7; by sequence model); rpoA, DNA-directed RNA polymerase subunit alpha (Q12ST4; by sequence model); rpoC, DNA-directed RNA polymerase subunit beta' (Q12SW5; by sequence model); rpoB, DNA-directed RNA polymerase subunit beta (Q12SW6; by sequence model)
- Shewanella frigidimarina (strain NCIMB 400): rpoZ, DNA-directed RNA polymerase subunit omega (Q088T8; by sequence model); rpoA, DNA-directed RNA polymerase subunit alpha (Q089M9; by sequence model); rpoC, DNA-directed RNA polymerase subunit beta' (Q089R0; by sequence model); rpoB, DNA-directed RNA polymerase subunit beta (Q089R1; by sequence model)
- Shewanella halifaxensis (strain HAW-EB4): rpoC, DNA-directed RNA polymerase subunit beta' (B0TM18; by sequence model); rpoZ, DNA-directed RNA polymerase subunit omega (B0TPU5; by sequence model)
- Shewanella loihica (strain ATCC BAA-1088 / PV-4): rpoB, DNA-directed RNA polymerase subunit beta (A3Q975; by sequence model); rpoC, DNA-directed RNA polymerase subunit beta' (A3Q976; by sequence model); rpoA, DNA-directed RNA polymerase subunit alpha (A3Q9A7; by sequence model); rpoZ, DNA-directed RNA polymerase subunit omega (A3QIR6; by sequence model)
- Shewanella oneidensis (strain ATCC 700550 / JCM 31522 / CIP 106686 / LMG 19005 / NCIMB 14063 / MR-1): rpoZ, DNA-directed RNA polymerase subunit omega (Q8EJU7; by sequence model); rpoA, DNA-directed RNA polymerase subunit alpha (Q8EK47; by sequence model); rpoC, DNA-directed RNA polymerase subunit beta' (Q8EK73; by sequence model); rpoB, DNA-directed RNA polymerase subunit beta (Q8EK74; by sequence model)
- Shewanella pealeana (strain ATCC 700345 / ANG-SQ1): rpoB, DNA-directed RNA polymerase subunit beta (A8GYW9; by sequence model); rpoC, DNA-directed RNA polymerase subunit beta' (A8GYX0; by sequence model); rpoZ, DNA-directed RNA polymerase subunit omega (A8H9F1; by sequence model)
- Shewanella piezotolerans (strain WP3 / JCM 13877): rpoZ, DNA-directed RNA polymerase subunit omega (B8CHM9; by sequence model); rpoB, DNA-directed RNA polymerase subunit beta (B8CNC5; by sequence model); rpoC, DNA-directed RNA polymerase subunit beta' (B8CNC6; by sequence model)
- Shewanella putrefaciens (strain CN-32 / ATCC BAA-453): rpoZ, DNA-directed RNA polymerase subunit omega (A4YBK6; by sequence model); rpoA, DNA-directed RNA polymerase subunit alpha (A4YBV8; by sequence model); rpoC, DNA-directed RNA polymerase subunit beta' (A4YBY9; by sequence model); rpoB, DNA-directed RNA polymerase subunit beta (A4YBZ0; by sequence model)
- Shewanella sediminis (strain HAW-EB3): rpoZ, DNA-directed RNA polymerase subunit omega (A8FQ25; by sequence model); rpoC, DNA-directed RNA polymerase subunit beta' (A8G1F4; by sequence model); rpoB, DNA-directed RNA polymerase subunit beta (A8G1F5; by sequence model)
- Shewanella sp. (strain ANA-3): rpoB, DNA-directed RNA polymerase subunit beta (A0KRL7; by sequence model); rpoC, DNA-directed RNA polymerase subunit beta' (A0KRL8; by sequence model); rpoA, DNA-directed RNA polymerase subunit alpha (A0KRP9; by sequence model); rpoZ, DNA-directed RNA polymerase subunit omega (A0L1W0; by sequence model)
- Shewanella sp. (strain DB6705): rpoA, DNA-directed RNA polymerase subunit alpha (P74963; by sequence model)
- Shewanella sp. (strain MR-4): rpoZ, DNA-directed RNA polymerase subunit omega (Q0HE39; by sequence model); rpoA, DNA-directed RNA polymerase subunit alpha (Q0HNR2; by sequence model); rpoC, DNA-directed RNA polymerase subunit beta' (Q0HNU3; by sequence model); rpoB, DNA-directed RNA polymerase subunit beta (Q0HNU4; by sequence model)
- Shewanella sp. (strain MR-7): rpoZ, DNA-directed RNA polymerase subunit omega (Q0HZX2; by sequence model); rpoA, DNA-directed RNA polymerase subunit alpha (Q0I080; by sequence model); rpoC, DNA-directed RNA polymerase subunit beta' (Q0I0B1; by sequence model); rpoB, DNA-directed RNA polymerase subunit beta (Q0I0B2; by sequence model)
- Shewanella sp. (strain W3-18-1): rpoB, DNA-directed RNA polymerase subunit beta (A1REA7; by sequence model); rpoC, DNA-directed RNA polymerase subunit beta' (A1REA8; by sequence model); rpoA, DNA-directed RNA polymerase subunit alpha (A1RED9; by sequence model); rpoZ, DNA-directed RNA polymerase subunit omega (A1RPI1; by sequence model)
- Shewanella violacea: rpoC, DNA-directed RNA polymerase subunit beta' (Q9KW13; by sequence model); rpoB, DNA-directed RNA polymerase subunit beta (Q9KW14; by sequence model)
- Shewanella violacea (strain JCM 10179 / CIP 106290 / LMG 19151 / DSS12): rpoZ, DNA-directed RNA polymerase subunit omega (Q7WZE4; by sequence model); rpoA, DNA-directed RNA polymerase subunit alpha (Q9S0Q8; by sequence model)
- Shewanella woodyi (strain ATCC 51908 / MS32): rpoZ, DNA-directed RNA polymerase subunit omega (B1KLV2; by sequence model); rpoC, DNA-directed RNA polymerase subunit beta' (B1KMY9; by sequence model); rpoB, DNA-directed RNA polymerase subunit beta (B1KMZ0; by sequence model)
- Shigella boydii serotype 18 (strain CDC 3083-94 / BS512): rpoZ, DNA-directed RNA polymerase subunit omega (B2TTX9; by sequence model); rpoB, DNA-directed RNA polymerase subunit beta (B2TWH3; by sequence model); rpoC, DNA-directed RNA polymerase subunit beta' (B2TWH4; by sequence model)
- Shigella boydii serotype 4 (strain Sb227): rpoC, DNA-directed RNA polymerase subunit beta' (Q31U09; by sequence model); rpoB, DNA-directed RNA polymerase subunit beta (Q31U10; by sequence model); rpoZ, DNA-directed RNA polymerase subunit omega (Q31UQ7; by sequence model); rpoA, DNA-directed RNA polymerase subunit alpha (Q31VY1; by sequence model)
- Shigella dysenteriae serotype 1 (strain Sd197): rpoZ, DNA-directed RNA polymerase subunit omega (Q329K7; by sequence model); rpoB, DNA-directed RNA polymerase subunit beta (Q32AF9; by sequence model); rpoC, DNA-directed RNA polymerase subunit beta' (Q32AG0; by sequence model); rpoA, DNA-directed RNA polymerase subunit alpha (Q32B56; by sequence model)
- Shigella flexneri: rpoA, DNA-directed RNA polymerase subunit alpha (P0A7Z9); rpoC, DNA-directed RNA polymerase subunit beta' (P0A8T9; by sequence model); rpoB, DNA-directed RNA polymerase subunit beta (P0A8V5; by sequence model); rpoZ, DNA-directed RNA polymerase subunit omega (Q83PM8; by sequence model)
- Shigella flexneri serotype 5b (strain 8401): rpoC, DNA-directed RNA polymerase subunit beta' (Q0SY12; by sequence model); rpoB, DNA-directed RNA polymerase subunit beta (Q0SY13; by sequence model); rpoZ, DNA-directed RNA polymerase subunit omega (Q0SYH7; by sequence model); rpoA, DNA-directed RNA polymerase subunit alpha (Q0T007; by sequence model)
- Shigella sonnei (strain Ss046): rpoC, DNA-directed RNA polymerase subunit beta' (Q3YUZ6; by sequence model); rpoB, DNA-directed RNA polymerase subunit beta (Q3YUZ7; by sequence model); rpoZ, DNA-directed RNA polymerase subunit omega (Q3YW12; by sequence model); rpoA, DNA-directed RNA polymerase subunit alpha (Q3YWW4; by sequence model)
- Shouchella clausii (strain KSM-K16) (Alkalihalobacillus clausii): rpoY, DNA-directed RNA polymerase subunit epsilon (Q5WFA1; by sequence model); rpoZ, DNA-directed RNA polymerase subunit omega (Q5WFK4; by sequence model); rpoA, DNA-directed RNA polymerase subunit alpha (Q5WLN5; by sequence model); rpoC, DNA-directed RNA polymerase subunit beta' (Q5WLR9; by sequence model); rpoB, DNA-directed RNA polymerase subunit beta (Q5WLS0; by sequence model)
- Silene latifolia (White campion) (Bladder campion): rpoC2, DNA-directed RNA polymerase subunit beta'' (Q589B8; by sequence model); rpoC1, DNA-directed RNA polymerase subunit beta' (Q589B9; by sequence model); rpoB, DNA-directed RNA polymerase subunit beta (Q589C0; by sequence model)
- Simian hemorrhagic fever virus (SHFV): rep, Replicase polyprotein 1ab (Q68772; by sequence model)
- Simian hepatitis A virus genotype V (isolate AGM-27) (SHAV) (Simian hepatitis A virus (isolate Cercopithecus/Kenya/AGM-27/1985)): Genome polyprotein (P14553; by similarity)
- Simian virus 41 (SV41): L, RNA-directed RNA polymerase L (P35341; by sequence model)
- Sin Nombre orthohantavirus (SNV) (Sin Nombre virus): RNA-directed RNA polymerase L (Q89709; by sequence model)
- Sinapis alba (White mustard) (Brassica hirta): rpoB, DNA-directed RNA polymerase subunit beta (P46818); rpoC1, DNA-directed RNA polymerase subunit beta' (P46819; by sequence model); rpoC2, DNA-directed RNA polymerase subunit beta'' (Q9THV5; by sequence model); rpoA, DNA-directed RNA polymerase subunit alpha (Q9XQN8)
- Sindbis virus subtype Ockelbo (strain Edsbyn 82-5) (OCKV) (Ockelbo virus): Polyprotein P1234 (P27283; by sequence model)
- Sinorhizobium fredii (strain NBRC 101917 / NGR234): rpoB, DNA-directed RNA polymerase subunit beta (C3MAX2; by sequence model); rpoA, DNA-directed RNA polymerase subunit alpha (C3MB03; by sequence model)
- Sinorhizobium medicae (strain WSM419) (Ensifer medicae): rpoZ, DNA-directed RNA polymerase subunit omega (A6U7A2; by sequence model); rpoB, DNA-directed RNA polymerase subunit beta (A6U851; by sequence model); rpoC, DNA-directed RNA polymerase subunit beta' (A6U852; by sequence model); rpoA, DNA-directed RNA polymerase subunit alpha (A6U883; by sequence model)
- Snakehead rhabdovirus (SHRV): L, RNA-directed RNA polymerase L (Q9QJT4; by sequence model)
- Sodalis glossinidius (strain morsitans): rpoA, DNA-directed RNA polymerase subunit alpha (Q2NQP7; by sequence model); rpoZ, DNA-directed RNA polymerase subunit omega (Q2NQS8; by sequence model); rpoC, DNA-directed RNA polymerase subunit beta' (Q2NWR5; by sequence model); rpoB, DNA-directed RNA polymerase subunit beta (Q2NWR6; by sequence model)
- Soil-borne wheat mosaic virus (strain United States/Nebraska/1981) (SBWMV): rep, Replicase large subunit (Q89249; by sequence model)
- Solanum bulbocastanum (Ornamental nightshade): rpoA, DNA-directed RNA polymerase subunit alpha (Q2MIF6; by sequence model); rpoB, DNA-directed RNA polymerase subunit beta (Q2MIJ5; by sequence model); rpoC1, DNA-directed RNA polymerase subunit beta' (Q2MIJ6; by sequence model); rpoC2, DNA-directed RNA polymerase subunit beta'' (Q2MIJ7; by sequence model)
- Solanum lycopersicum (Tomato) (Lycopersicon esculentum): rpoA, DNA-directed RNA polymerase subunit alpha (Q2MI69; by sequence model); rpoB, DNA-directed RNA polymerase subunit beta (Q2MIA8; by sequence model); rpoC1, DNA-directed RNA polymerase subunit beta' (Q2MIA9; by sequence model); rpoC2, DNA-directed RNA polymerase subunit beta'' (Q2MIB0; by sequence model); RPB2, DNA-directed RNA polymerase II subunit RPB2 (Q42877)
- Solanum tuberosum (Potato): rpoA, DNA-directed RNA polymerase subunit alpha (Q2VEE8; by sequence model); rpoB, DNA-directed RNA polymerase subunit beta (Q2VEI4; by sequence model); rpoC1, DNA-directed RNA polymerase subunit beta' (Q2VEI5; by sequence model); rpoC2, DNA-directed RNA polymerase subunit beta'' (Q2VEI6; by sequence model)
- Solenopsis invicta virus 3 (SINV-3): Polyprotein (C1JCT1; by sequence model); Polyprotein-FSD (C1JCT2; by sequence model)
- Solibacter usitatus (strain Ellin6076): rpoB, DNA-directed RNA polymerase subunit beta (Q01VB1; by sequence model); rpoC, DNA-directed RNA polymerase subunit beta' (Q01VB2; by sequence model); rpoA, DNA-directed RNA polymerase subunit alpha (Q01WC0; by sequence model)
- Solidesulfovibrio magneticus (strain ATCC 700980 / DSM 13731 / RS-1) (Desulfovibrio magneticus): rpoB, DNA-directed RNA polymerase subunit beta (C4XIN9; by sequence model); rpoA, DNA-directed RNA polymerase subunit alpha (C4XLK3; by sequence model); rpoZ, DNA-directed RNA polymerase subunit omega (C4XRE2; by sequence model)
- Sonchus yellow net virus (SYNV): L, RNA-directed RNA polymerase L (P31332; by sequence model)
- Sorangium cellulosum (strain So ce56) (Polyangium cellulosum (strain So ce56)): rpoA, DNA-directed RNA polymerase subunit alpha (A9FGB8; by sequence model); rpoB, DNA-directed RNA polymerase subunit beta (A9GRB1; by sequence model); rpoC, DNA-directed RNA polymerase subunit beta' (A9GRB4; by sequence model)
- Sorghum bicolor (Sorghum) (Sorghum vulgare): rpoB, DNA-directed RNA polymerase subunit beta (A1E9R4; by sequence model); rpoC1, DNA-directed RNA polymerase subunit beta' (A1E9R5; by sequence model); rpoA, DNA-directed RNA polymerase subunit alpha (A1E9V6; by sequence model); rpoC2, DNA-directed RNA polymerase subunit beta'' (Q01923; by sequence model)
- Southampton virus (strain GI/Human/United Kingdom/Southampton/1991) (SHV) (Hu/NV/SHV/1991/UK): ORF1, Genome polyprotein (Q04544; by sequence model)
- Southern bean mosaic virus (isolate Bean/United States/Arkansas) (SBMV): ORF2A-2B, Replicase polyprotein P2AB (O72157)
- Southern cowpea mosaic virus (SCPMV) (Southern bean mosaic virus (strain cowpea)): ORF2A-2B, Replicase polyprotein P2AB (P21405; by sequence model)
- Southern elephant seal virus (SESV): Polyprotein P1234 (H6SU02; by sequence model)
- Soybean mosaic virus (strain G2) (SMV): Genome polyprotein (Q90069; by sequence model)
- Soybean mosaic virus (strain N) (SMV): Genome polyprotein (P21231; by sequence model)
- Sphingopyxis alaskensis (strain DSM 13593 / LMG 18877 / RB2256) (Sphingomonas alaskensis): rpoZ, DNA-directed RNA polymerase subunit omega (Q1GSQ7; by sequence model); rpoB, DNA-directed RNA polymerase subunit beta (Q1GT23; by sequence model); rpoC, DNA-directed RNA polymerase subunit beta' (Q1GT24; by sequence model); rpoA, DNA-directed RNA polymerase subunit alpha (Q1GVN6; by sequence model)
- Spinacia oleracea (Spinach): rpoA, DNA-directed RNA polymerase subunit alpha (P06505; by sequence model); rpoB, DNA-directed RNA polymerase subunit beta (P11703; by sequence model); rpoC2, DNA-directed RNA polymerase subunit beta'' (P11704; by sequence model); rpoC1, DNA-directed RNA polymerase subunit beta' (P11705; by sequence model)
- Spirogyra maxima (Green alga): rpoA, DNA-directed RNA polymerase subunit alpha (O98462; by sequence model)
- Spiroplasma citri: rpoB, DNA-directed RNA polymerase subunit beta (P47767; by sequence model)
- Spodoptera littoralis nuclear polyhedrosis virus (SlNPV): LEF-8, Probable DNA-directed RNA polymerase subunit beta (O57030)
- Spring viremia of carp virus (Rhabdovirus carpia): L, RNA-directed RNA polymerase L (Q91DR9; by sequence model)
- St. louis encephalitis virus (strain MS1-7): Genome polyprotein (P09732; by sequence model)
- Staphylococcus aureus: rpoC, DNA-directed RNA polymerase subunit beta' (P0C1T4; by sequence model)
- Staphylococcus aureus (strain COL): rpoA, DNA-directed RNA polymerase subunit alpha (Q5HDY4; by sequence model); rpoZ, DNA-directed RNA polymerase subunit omega (Q5HGM2; by sequence model); rpoY, DNA-directed RNA polymerase subunit epsilon (Q5HGZ4; by sequence model); rpoC, DNA-directed RNA polymerase subunit beta' (Q5HID2; by sequence model); rpoB, DNA-directed RNA polymerase subunit beta (Q5HID3; by sequence model)
- Staphylococcus aureus (strain JH1): rpoB, DNA-directed RNA polymerase subunit beta (A6TZ19; by sequence model); rpoY, DNA-directed RNA polymerase subunit epsilon (A6U0Q8; by sequence model); rpoZ, DNA-directed RNA polymerase subunit omega (A6U129; by sequence model)
- Staphylococcus aureus (strain JH9): rpoB, DNA-directed RNA polymerase subunit beta (A5IQ96; by sequence model); rpoY, DNA-directed RNA polymerase subunit epsilon (A5IRX7; by sequence model); rpoZ, DNA-directed RNA polymerase subunit omega (A5IS95; by sequence model)
- Staphylococcus aureus (strain MRSA252): rpoA, DNA-directed RNA polymerase subunit alpha (Q6GEK9; by sequence model); rpoZ, DNA-directed RNA polymerase subunit omega (Q6GHM5; by sequence model); rpoY, DNA-directed RNA polymerase subunit epsilon (Q6GHZ5; by sequence model); rpoC, DNA-directed RNA polymerase subunit beta' (Q6GJC5; by sequence model); rpoB, DNA-directed RNA polymerase subunit beta (Q6GJC6; by sequence model)
- Staphylococcus aureus (strain MSSA476): rpoA, DNA-directed RNA polymerase subunit alpha (Q6G797; by sequence model); rpoZ, DNA-directed RNA polymerase subunit omega (Q6GA03; by sequence model); rpoY, DNA-directed RNA polymerase subunit epsilon (Q6GAC4; by sequence model); rpoC, DNA-directed RNA polymerase subunit beta' (Q6GBU4; by sequence model); rpoB, DNA-directed RNA polymerase subunit beta (Q6GBU5; by sequence model)
- Staphylococcus aureus (strain MW2): rpoB, DNA-directed RNA polymerase subunit beta (P60279; by sequence model); rpoC, DNA-directed RNA polymerase subunit beta' (P60286; by sequence model); rpoA, DNA-directed RNA polymerase subunit alpha (P66707; by sequence model); rpoZ, DNA-directed RNA polymerase subunit omega (P66727; by sequence model); rpoY, DNA-directed RNA polymerase subunit epsilon (Q8NX79; by sequence model)
- Staphylococcus aureus (strain Mu3 / ATCC 700698): rpoB, DNA-directed RNA polymerase subunit beta (A7WYW7; by sequence model); rpoZ, DNA-directed RNA polymerase subunit omega (A7X1G4; by sequence model); rpoA, DNA-directed RNA polymerase subunit alpha (A7X5C4; by sequence model)
- Staphylococcus aureus (strain Mu50 / ATCC 700699): rpoC, DNA-directed RNA polymerase subunit beta' (P60284; by sequence model); rpoA, DNA-directed RNA polymerase subunit alpha (P66705; by sequence model); rpoZ, DNA-directed RNA polymerase subunit omega (P66725; by sequence model); rpoY, DNA-directed RNA polymerase subunit epsilon (Q931U1; by sequence model); rpoB, DNA-directed RNA polymerase subunit beta (Q932F8; by sequence model)
- Staphylococcus aureus (strain N315): rpoB, DNA-directed RNA polymerase subunit beta (P60278; by sequence model); rpoC, DNA-directed RNA polymerase subunit beta' (P60285; by sequence model); rpoA, DNA-directed RNA polymerase subunit alpha (P66706; by sequence model); rpoZ, DNA-directed RNA polymerase subunit omega (P66726; by sequence model); rpoY, DNA-directed RNA polymerase subunit epsilon (Q99V08; by sequence model)
- Staphylococcus aureus (strain NCTC 8325 / PS 47): rpoB, DNA-directed RNA polymerase subunit beta (P47768; by sequence model); rpoA, DNA-directed RNA polymerase subunit alpha (Q2FW32; by sequence model); rpoY, DNA-directed RNA polymerase subunit epsilon (Q2FZG8; by sequence model); rpoC, DNA-directed RNA polymerase subunit beta' (Q2G0N5; by sequence model); rpoZ, DNA-directed RNA polymerase subunit omega (Q2G1T9; by sequence model)
- Staphylococcus aureus (strain Newman): rpoB, DNA-directed RNA polymerase subunit beta (A6QEJ4; by sequence model); rpoA, DNA-directed RNA polymerase subunit alpha (A6QJ66; by sequence model)
- Staphylococcus aureus (strain USA300 / TCH1516): rpoB, DNA-directed RNA polymerase subunit beta (A8YZP0; by sequence model); rpoY, DNA-directed RNA polymerase subunit epsilon (A8Z1M9; by sequence model); rpoZ, DNA-directed RNA polymerase subunit omega (A8Z3P7; by sequence model)
- Staphylococcus aureus (strain USA300): rpoA, DNA-directed RNA polymerase subunit alpha (Q2FER5; by sequence model); rpoZ, DNA-directed RNA polymerase subunit omega (Q2FHM8; by sequence model); rpoY, DNA-directed RNA polymerase subunit epsilon (Q2FHZ0; by sequence model); rpoC, DNA-directed RNA polymerase subunit beta' (Q2FJ97; by sequence model); rpoB, DNA-directed RNA polymerase subunit beta (Q2FJ98; by sequence model)
- Staphylococcus aureus (strain bovine RF122 / ET3-1): rpoC, DNA-directed RNA polymerase subunit beta' (Q2YSB8; by sequence model); rpoB, DNA-directed RNA polymerase subunit beta (Q2YSB9; by sequence model); rpoY, DNA-directed RNA polymerase subunit epsilon (Q2YX59; by sequence model); rpoZ, DNA-directed RNA polymerase subunit omega (Q2YXF8; by sequence model); rpoA, DNA-directed RNA polymerase subunit alpha (Q2YYM2; by sequence model)
- Staphylococcus carnosus (strain TM300): rpoB, DNA-directed RNA polymerase subunit beta (B9DKV0; by sequence model); rpoZ, DNA-directed RNA polymerase subunit omega (B9DPL6; by sequence model); rpoY, DNA-directed RNA polymerase subunit epsilon (B9DQ10; by sequence model)
- Staphylococcus epidermidis (strain ATCC 12228 / FDA PCI 1200): rpoC, DNA-directed RNA polymerase subunit beta' (Q8CQ83; by sequence model); rpoB, DNA-directed RNA polymerase subunit beta (Q8CQ84; by sequence model); rpoA, DNA-directed RNA polymerase subunit alpha (Q8CRI4; by sequence model); rpoZ, DNA-directed RNA polymerase subunit omega (Q8CSW3; by sequence model); rpoY, DNA-directed RNA polymerase subunit epsilon (Q8CT15; by sequence model)
- Staphylococcus epidermidis (strain ATCC 35984 / DSM 28319 / BCRC 17069 / CCUG 31568 / BM 3577 / RP62A): rpoA, DNA-directed RNA polymerase subunit alpha (Q5HM25; by sequence model); rpoZ, DNA-directed RNA polymerase subunit omega (Q5HPY0; by sequence model); rpoY, DNA-directed RNA polymerase subunit epsilon (Q5HQ79; by sequence model); rpoC, DNA-directed RNA polymerase subunit beta' (Q5HRK9; by sequence model); rpoB, DNA-directed RNA polymerase subunit beta (Q5HRL0; by sequence model)
- Staphylococcus haemolyticus (strain JCSC1435): rpoB, DNA-directed RNA polymerase subunit beta (Q4L3K3; by sequence model); rpoC, DNA-directed RNA polymerase subunit beta' (Q4L3K4; by sequence model); rpoY, DNA-directed RNA polymerase subunit epsilon (Q4L5A4; by sequence model); rpoZ, DNA-directed RNA polymerase subunit omega (Q4L5R2; by sequence model); rpoA, DNA-directed RNA polymerase subunit alpha (Q4L888; by sequence model)
- Staphylococcus saprophyticus subsp. saprophyticus (strain ATCC 15305 / DSM 20229 / NCIMB 8711 / NCTC 7292 / S-41): rpoB, DNA-directed RNA polymerase subunit beta (Q49V52; by sequence model); rpoC, DNA-directed RNA polymerase subunit beta' (Q49V53; by sequence model); rpoY, DNA-directed RNA polymerase subunit epsilon (Q49WL4; by sequence model); rpoZ, DNA-directed RNA polymerase subunit omega (Q49WZ2; by sequence model); rpoA, DNA-directed RNA polymerase subunit alpha (Q49ZE2; by sequence model)
